Reaction: Cytosine <-> Cytosine (SABIO-RK)

Arabidopsis thaliana: enzyme, PUP1 (Q9FZ96). Source: A new family of high-affinity transporters for adenine, cytosine, and purine derivatives in Arabidopsis (PMID 10662864).
  - Cytosine => Cytosine; recombinant; pH 4.5; Km(Cytosine) 2e-05 ± 5e-06 M